bimoclomol
Rattus norvegicus, Comparative Toxicogenomics Database, MeSH C108730

Interactions in context:
- [Mercuric Chloride co-treated with bimoclomol] affects the localization of HSPA9 protein (PMID 16891066)
